FDX2
Organism: Homo sapiens
Identifier: Q6P4F2
Protein name: Ferredoxin-2, mitochondrial

Regulation collected from pathway and interaction resources:
1. HIF1A (Hypoxia-inducible factor 1-alpha) regulates transcription of FDX2 [HTRIdb; PMID 19828020]

Intercellular roles and location: intracellular